Possible Homo sapiens genes, matched automatically to the figure's text: PIGF, MTOR, ILK, CDC42, MT-CO2, RHO, RAC1, SRC, CD93, CD36, NUCLEOLIN, VCAM1, EGF, TRAF2, MMRN2

Caption: Various integrins communicate with pro- or anti-tumorigenic substances in the tumor microenvironment and other receptors on endothelial cells or specific tumor cells, thus transmitting pro- or anti-tumorigenic signals through regulating FAK, Akt, Erk, MAPK, and NF-κB signaling pathway. Eventually, signals promote or impede matrix stiffness, angiogenesis, lymphangiogenesis, and metastasis of tumors. EC, endothelial cell; LEC, lymphatic endothelial cell; VN, vitronectin; FG, fibrinogen; VEGF, vascular endothelial growth factor; VEGFR2, vascular endothelial growth factor receptor 2; Src, Src family kinase; PI3K, phosphatidylinositol 3-phosphokinase; Akt, protein kinase B; Rac1, Rac family small GTPase; Cdc42, cell division cycle 42; Ca2+, calcium ion; MMRN2, multimerin-2; VCAM-1, vascular cell adhesion molecule 1; CRT, calreticulin; EMILIN-1, recombinant elastin microfibril interface located protein 1; Ang-2, angiopoietin 2; NF-κB, nuclear factor kappa B; FAK, focal adhesion kinase; MAPK, mitogen-activated protein kinase; mTOR, mammalian target of rapamycin; NRP1, n europilin-1; PGE2, prostaglandin E2; COX2, cyclooxygenase-2; MCP1, chemotactic protein 1; PIGF, placenta growth factor; bFGF, basic fibroblast growth factor; CXCL1, chemokine ligand 1; Erk, extracellular regulated protein kinases; MEK, MAPK kinase; uPAR, urokinase-type plasminogen activator receptor; ILK, integrin-linked kinase; EGF, epidermal growth factor; L-T4, L-thyroxine; Tetrac, tetraiodothyroacetic acid; THBS1, thrombospondin 1; HIF1, hypoxia-induced factor 1; OPN, osteopontin; TRAF2, TNF receptor-associated factor 2
Paper: Integrin signaling in tumor biology: mechanisms of intercellular crosstalk and emerging targeted therapies. Yifan Li, et al. PeerJ. 2025;13(NA). PMC12065456, F2
Pathway figure: Pro- and anti-tumorigenic effects of integrins on interaction between endothelial cells and particular tumor cells
